# Remodeling and spacing factor (RSF) complex

Organism: Homo sapiens
Source: CORUM
Cell line: HeLa cells
Purification: chromatography technology
Reference: PMID 9836642

RSF facilitates transcription initiation by remodeling nucleosomes in the promoter region to allow the formation of preinitiation complexes.

Subunits (2):
- RSF1 (remodeling and spacing factor 1): Remodeling and spacing factor 1
- SMARCA5 (SNF2 related chromatin remodeling ATPase 5): SWI/SNF-related matrix-associated actin-dependent regulator of chromatin subfamily A member 5

Functions: nucleus; DNA topological change; DNA-templated transcription initiation; nucleotide metabolic process; chromosome organization
